GUCA1C (Homo sapiens): relations recorded in Comparative Toxicogenomics Database
This database curates links between chemicals and genes. Its gene-to-gene pairs are inferred by rule, often only because both genes are linked to the same chemical, so the cited papers may not show a direct effect.

GUCA1C is affected by CGP 52608 [PMID 28238834]; aflatoxin B1 [PMID 30157460]; benzo[a]pyrene [PMID 27901495]; lead(0) [PMID 19921347]; rotenone [PMID 29955902]; zoledronic acid [PMID 24714768].
GUCA1C is in a complex with RORA.